Sik1 (MGI:MGI:104754)
GO-CAM causal activity model. Organism: Mus musculus.

Annotated activities:
- Sik1 acts causally upstream of or within protein phosphorylation [direct assay: PMID 12624099]
- Sik1 has protein serine/threonine kinase activity [direct assay: PMID 12624099]
Other statements:
- Sik1 (located in nucleus) [direct assay: PMID 12624099]